# ETS2-FOS-JUN complex

Organism: Homo sapiens
Source: CORUM
Cell line: in vitro
Purification: pull down
Reference: PMID 9334186

The results suggest that stromelysin-1 promoter DNA can enhance the ETS2/Fos/Jun interaction, perhaps by stabilizing protein contacts.

Subunits (3):
- FOS (Fos proto-oncogene, AP-1 transcription factor subunit): Protein c-Fos
- ETS2 (ETS proto-oncogene 2, transcription factor): Protein C-ets-2
- JUN (Jun proto-oncogene, AP-1 transcription factor subunit): Transcription factor Jun

Functions: DNA binding; nucleus; regulation of DNA-templated transcription; regulation of RNA biosynthetic process
